Molecular mechanisms of NADPH homeostasis in cancer
NADPH homeostasis in cancer: functions, mechanisms and therapeutic implications. Huai-Qiang Ju, et al. Signal Transduct Target Ther. 2020;5:231. PMC7542157, F2

Molecular mechanisms of NADPH homeostasis in cancer. The principal generation of NADPH (blue) with dysregulated pathways and enzymes (red) in cancer: (i) NADKs catalyze the phosphorylation of NAD(H) to form NADP(H) via the de novo synthesis (cNADK in the cytosol and mNADK in mitochondria). (ii) the pentose phosphate pathway (PPP) utilizes G6PD and PGD to maintain the cytosolic NADPH. (iii) the folate-mediated one-carbon metabolism reduces NADP+ to NADPH by MTHFD1/ALDH1L1 in the cytosol, MTHFD2/MTHFD2L/ALDH1L2 in mitochondria and DHFR in the nucleus. (iv) IDH1 located in the cytosol and IDH2 located in mitochondria generate NADPH, but mutant IDHs consume NADPH. (v) ME1 located in the cytosol and ME2/3 located in mitochondria convert NADP+ into NADPH; (vi) the glutamine metabolism generates NADPH by GDH1/2 directly in mitochondria and generates aspartate that is transported into the cytosol for NADPH production depending on ME1. (vii) NNT catalyzes the transfer of hydride ions from NADH to NADP+ and produces NADPH to maintain the mitochondrial NADPH and the reverse-mode NNT that consumes NADPH may exist in cancer cells. (viii) The CPT1/2-mediated FAO generates acetyl CoA that enters the TCA cycle and contributes to NADPH production depending on IDHs and MEs. MPC mitochondirial pyruvate carrier, CTP citrate transport protein, OGC α-ketoglutarate-malate carrier, AGC aspartate–glutamate carrier

Possible Homo sapiens genes, matched automatically to the figure's text: G6PD, DHFR, PGD, ALDH1L1, MTHFD1, ME1, MTHFD2, MDH1, MTHFD2L, ME3, ME2, GOT1, IDH1, IDH2, GOT2, NNT, GLS2
